# 6-thioguanosine monophosphate:diphosphate phospho-D-ribosyltransferase
KEGG reaction R08245

[Equation]
Thioguanine + 5-Phospho-alpha-D-ribose 1-diphosphate <=> 6-Thioguanosine monophosphate + Diphosphate

[Compounds]
- Diphosphate (C00013, H4P2O7)
- 5-Phospho-alpha-D-ribose 1-diphosphate (C00119, C5H13O14P3)
- Thioguanine (C07648, C5H5N5S)
- 6-Thioguanosine monophosphate (C16619, C10H14N5O7PS)

[Substrate-product pairs]
- Thioguanine / 6-Thioguanosine monophosphate (RC00063)

[Pathways]
- Drug metabolism - other enzymes (map00983)

[Enzymes]
- hypoxanthine phosphoribosyltransferase (EC 2.4.2.8)

[Orthologs]
- hypoxanthine phosphoribosyltransferase (hprT, hpt, K00760): human HPRT1; Arabidopsis HGPT; E. coli hpt
